Dexrazoxane
Mus musculus, Comparative Toxicogenomics Database, MeSH D064730

Dexrazoxane results in increased expression of mRNA:
- Atp5f1e, Atp5mf, Atp5pd, Atp5po, Bcl2l1, Bnip3, Bnip3l, Casp2, Casp8, Cox15, Cox17, Cox4i1, Cox6b1, Cox8a, Cpt1c, Crat, Ech1, Hmgcl, Hsd3b5, mt-Nd2, Ndufa5, Ndufb2, Ndufb4, Ndufb7, Ndufs6, Ndufs7, Ndufv1, Ndufv2, Uqcr11, Uqcrb, Uqcrh (PMID 26873546)
- Ogg1 (PMID 28973540)

Dexrazoxane results in decreased expression of mRNA:
- Acadsb, Acox1, Acsl1, Acss1, Atp5f1a, Atp5f1b, mt-Atp8, Bcl2l10, Casp1, Casp9, Cpt1a, Cpt2, Dffa, Dnajc19, Gpam, Hadh, Hadha, Hmgcs2, Idh3b, Ndufa8, Ndufb8, Pdcd1, Pdcd4, Pdcd7, Pecr, Sdhb, Sdhd, Ucp3, Uqcrfs1 (PMID 26873546)
- Topbp1 (PMID 28973540)

Dexrazoxane affects the expression of mRNA:
- Acot2, Cox7c, Sdhc (PMID 26873546)

Interactions in context:
- [Doxorubicin co-treated with Dexrazoxane] results in increased expression of ACAA2 mRNA (PMID 26873546)
- [Doxorubicin co-treated with Dexrazoxane] results in decreased expression of ACAD9 mRNA (PMID 26873546)
- [Doxorubicin co-treated with Dexrazoxane] results in increased expression of ACADM mRNA (PMID 26873546)
- [Doxorubicin co-treated with Dexrazoxane] results in decreased expression of ACOT10 mRNA (PMID 26873546)
- [Doxorubicin co-treated with Dexrazoxane] results in decreased expression of ACOT9 mRNA (PMID 26873546)
- Dexrazoxane inhibits the reaction [Cyclophosphamide results in increased expression of ACSL4 protein] (PMID 37690746)
- [Doxorubicin co-treated with Dexrazoxane] results in increased expression of ACSS1 mRNA (PMID 26873546)
- [Doxorubicin co-treated with Dexrazoxane] results in increased expression of AK4 mRNA (PMID 26873546)
- [Doxorubicin co-treated with Dexrazoxane] results in increased expression of ALDH4A1 mRNA (PMID 26873546)
- [Doxorubicin co-treated with Dexrazoxane] results in increased expression of ALDH6A1 mRNA (PMID 26873546)
- [Doxorubicin co-treated with Dexrazoxane] results in decreased expression of ANXA10 mRNA (PMID 26873546)
- [Doxorubicin co-treated with Dexrazoxane] results in decreased expression of ASS1 mRNA (PMID 26873546)
- [Doxorubicin co-treated with Dexrazoxane] results in increased expression of ATP5PF mRNA (PMID 26873546)
- [Dexrazoxane co-treated with Idarubicin] results in increased expression of ATRX protein (PMID 28973540)
- Dexrazoxane inhibits the reaction [Idarubicin results in decreased expression of ATRX mRNA] (PMID 28973540)
- [Doxorubicin co-treated with Dexrazoxane] results in decreased expression of BAK1 mRNA (PMID 26873546)
- Dexrazoxane inhibits the reaction [Idarubicin results in increased expression of BAX mRNA] (PMID 28973540)
- Dexrazoxane inhibits the reaction [Idarubicin results in increased expression of BAX protein] (PMID 28973540)
- [Doxorubicin co-treated with Dexrazoxane] results in decreased expression of BAX mRNA (PMID 26873546)
- [Doxorubicin co-treated with Dexrazoxane] results in decreased expression of BCL3 mRNA (PMID 26873546)
- [Doxorubicin co-treated with Dexrazoxane] results in increased expression of BDH1 mRNA (PMID 26873546)
- [Doxorubicin co-treated with Dexrazoxane] results in decreased expression of BID mRNA (PMID 26873546)
- [Doxorubicin co-treated with Dexrazoxane] results in decreased expression of BOK mRNA (PMID 26873546)
- [Doxorubicin co-treated with Dexrazoxane] results in increased expression of BPHL mRNA (PMID 26873546)
- [Doxorubicin co-treated with Dexrazoxane] results in decreased expression of CASP1 mRNA (PMID 26873546)
- [Doxorubicin co-treated with Dexrazoxane] results in decreased expression of CASP12 mRNA (PMID 26873546)
- [Doxorubicin co-treated with Dexrazoxane] results in decreased expression of CASP14 mRNA (PMID 26873546)
- [Doxorubicin co-treated with Dexrazoxane] results in decreased expression of CASP4 mRNA (PMID 26873546)
- [Dexrazoxane co-treated with Doxorubicin] results in decreased expression of CCDC80 protein (PMID 30517846)
- Dexrazoxane inhibits the reaction [Idarubicin results in increased expression of CDKN1A mRNA] (PMID 28973540)
- [Dexrazoxane co-treated with Doxorubicin] results in decreased expression of CHST15 protein (PMID 30517846)
- Dexrazoxane inhibits the reaction [carfilzomib results in increased secretion of CKM protein] (PMID 26899300)
- [Doxorubicin co-treated with Dexrazoxane] results in increased expression of COQ4 mRNA (PMID 26873546)
- [Doxorubicin co-treated with Dexrazoxane] results in increased expression of COQ5 mRNA (PMID 26873546)
- [Doxorubicin co-treated with Dexrazoxane] results in decreased expression of COX15 mRNA (PMID 26873546)
- [Doxorubicin co-treated with Dexrazoxane] results in increased expression of COX6C mRNA (PMID 26873546)
- [Doxorubicin co-treated with Dexrazoxane] results in increased expression of COX7B mRNA (PMID 26873546)
- [Doxorubicin co-treated with Dexrazoxane] results in decreased expression of COX8C mRNA (PMID 26873546)
- [Doxorubicin co-treated with Dexrazoxane] results in decreased expression of CPT1C mRNA (PMID 26873546)
- [Doxorubicin co-treated with Dexrazoxane] results in increased expression of CPT2 mRNA (PMID 26873546)
- [Doxorubicin co-treated with Dexrazoxane] results in increased expression of CYCS mRNA (PMID 26873546)
- [Doxorubicin co-treated with Dexrazoxane] results in decreased expression of CYP2C23 mRNA (PMID 26873546)
- [Doxorubicin co-treated with Dexrazoxane] results in decreased expression of CYP2C67 mRNA (PMID 26873546)
- [Doxorubicin co-treated with Dexrazoxane] results in decreased expression of CYP7B1 mRNA (PMID 26873546)
- [Doxorubicin co-treated with Dexrazoxane] results in decreased expression of DAPL1 mRNA (PMID 26873546)
- [Doxorubicin co-treated with Dexrazoxane] results in decreased expression of DAXX mRNA (PMID 26873546)
- [Doxorubicin co-treated with Dexrazoxane] results in increased expression of DBT mRNA (PMID 26873546)
- [Doxorubicin co-treated with Dexrazoxane] results in increased expression of DECR1 mRNA (PMID 26873546)
- [Doxorubicin co-treated with Dexrazoxane] results in increased expression of DLST mRNA (PMID 26873546)
- [Doxorubicin co-treated with Dexrazoxane] results in increased expression of DMAC2L mRNA (PMID 26873546)
- [Dexrazoxane co-treated with Doxorubicin] results in decreased expression of DPT protein (PMID 30517846)
- [Doxorubicin co-treated with Dexrazoxane] results in increased expression of ECH1 mRNA (PMID 26873546)
- Dexrazoxane inhibits the reaction [Idarubicin results in decreased expression of EXO1 mRNA] (PMID 28973540)
- Dexrazoxane inhibits the reaction [Idarubicin results in decreased expression of EXO1 protein] (PMID 28973540)
- [Doxorubicin co-treated with Dexrazoxane] results in decreased expression of FAF1 mRNA (PMID 26873546)
- [Dexrazoxane co-treated with Idarubicin] results in increased expression of FEN1 mRNA (PMID 28973540)
- [Doxorubicin co-treated with Dexrazoxane] results in increased expression of FH1 mRNA (PMID 26873546)
- [Dexrazoxane co-treated with Doxorubicin] results in decreased expression of FSTL3 protein (PMID 30517846)
- Dexrazoxane inhibits the reaction [Idarubicin results in increased expression of GADD45A mRNA] (PMID 28973540)
- Dexrazoxane inhibits the reaction [Idarubicin results in increased expression of GADD45G mRNA] (PMID 28973540)
- [Doxorubicin co-treated with Dexrazoxane] results in increased expression of GCDH mRNA (PMID 26873546)
- [Doxorubicin co-treated with Dexrazoxane] results in decreased expression of GIMAP3 mRNA (PMID 26873546)
- [Doxorubicin co-treated with Dexrazoxane] results in increased expression of GPAM mRNA (PMID 26873546)
- Dexrazoxane inhibits the reaction [Cyclophosphamide results in decreased expression of GPX4 protein] (PMID 37690746)
- [Doxorubicin co-treated with Dexrazoxane] results in increased expression of GSTK1 mRNA (PMID 26873546)
- Dexrazoxane inhibits the reaction [Cyclophosphamide results in increased expression of H2AX protein] (PMID 37690746)
- [Doxorubicin co-treated with Dexrazoxane] results in increased expression of HMGCS2 mRNA (PMID 26873546)
- [Doxorubicin co-treated with Dexrazoxane] results in increased expression of HSD17B4 mRNA (PMID 26873546)
- [Doxorubicin co-treated with Dexrazoxane] results in decreased expression of HSD3B4 mRNA (PMID 26873546)
- [Doxorubicin co-treated with Dexrazoxane] results in increased expression of IARS2 mRNA (PMID 26873546)
- [Doxorubicin co-treated with Dexrazoxane] results in increased expression of IDH3A mRNA (PMID 26873546)
- Dexrazoxane inhibits the reaction [Doxorubicin results in increased expression of IL18BP protein] (PMID 30517846)
- [Doxorubicin co-treated with Dexrazoxane] results in increased expression of IMMP2L mRNA (PMID 26873546)
- [Doxorubicin co-treated with Dexrazoxane] results in increased expression of IVD mRNA (PMID 26873546)
- [Doxorubicin co-treated with Dexrazoxane] results in increased expression of KIF1B mRNA (PMID 26873546)
- Dexrazoxane inhibits the reaction [carfilzomib results in increased secretion of LDHA protein] (PMID 26899300)
- [Doxorubicin co-treated with Dexrazoxane] results in increased expression of MAOB mRNA (PMID 26873546)
- [Doxorubicin co-treated with Dexrazoxane] results in increased expression of MCCC2 mRNA (PMID 26873546)
- [Doxorubicin co-treated with Dexrazoxane] results in increased expression of MMUT mRNA (PMID 26873546)
- [Doxorubicin co-treated with Dexrazoxane] results in increased expression of MPC2 mRNA (PMID 26873546)
- [Doxorubicin co-treated with Dexrazoxane] results in increased expression of MRPL3 mRNA (PMID 26873546)
- [Doxorubicin co-treated with Dexrazoxane] results in increased expression of MRPL50 mRNA (PMID 26873546)
- Dexrazoxane inhibits the reaction [carfilzomib results in decreased expression of MYH6 mRNA] (PMID 26899300)
- Dexrazoxane inhibits the reaction [carfilzomib results in increased expression of MYH7 mRNA] (PMID 26899300)
- [Doxorubicin co-treated with Dexrazoxane] results in increased expression of NADK2 mRNA (PMID 26873546)
- [Doxorubicin co-treated with Dexrazoxane] results in increased expression of NDUFA10 mRNA (PMID 26873546)
- [Doxorubicin co-treated with Dexrazoxane] results in increased expression of NDUFA2 mRNA (PMID 26873546)
- [Doxorubicin co-treated with Dexrazoxane] results in increased expression of NDUFA8 mRNA (PMID 26873546)
- [Doxorubicin co-treated with Dexrazoxane] results in decreased expression of NDUFAF1 mRNA (PMID 26873546)
- [Doxorubicin co-treated with Dexrazoxane] results in increased expression of NDUFB4 mRNA (PMID 26873546)
- [Doxorubicin co-treated with Dexrazoxane] results in increased expression of NDUFS2 mRNA (PMID 26873546)
- [Doxorubicin co-treated with Dexrazoxane] results in increased expression of NDUFS4 mRNA (PMID 26873546)
- [Doxorubicin co-treated with Dexrazoxane] results in increased expression of NDUFV1 mRNA (PMID 26873546)
- Dexrazoxane inhibits the reaction [Doxorubicin results in increased expression of NOTCH1 protein] (PMID 30517846)
- [Doxorubicin co-treated with Dexrazoxane] results in increased expression of OGDH mRNA (PMID 26873546)
- Dexrazoxane inhibits the reaction [Idarubicin results in decreased expression of OGG1 mRNA] (PMID 28973540)
- Dexrazoxane inhibits the reaction [Idarubicin results in decreased expression of OGG1 protein] (PMID 28973540)
- Dexrazoxane inhibits the reaction [Idarubicin results in increased expression of PARP1 mRNA] (PMID 28973540)
- Dexrazoxane inhibits the reaction [Idarubicin results in increased expression of PARP1 protein] (PMID 28973540)
- [Doxorubicin co-treated with Dexrazoxane] results in decreased expression of PDCD1 mRNA (PMID 26873546)
- [Doxorubicin co-treated with Dexrazoxane] results in increased expression of PDCD6 mRNA (PMID 26873546)
- [Doxorubicin co-treated with Dexrazoxane] results in increased expression of PDK1 mRNA (PMID 26873546)
- [Doxorubicin co-treated with Dexrazoxane] results in increased expression of PPM1K mRNA (PMID 26873546)
- Dexrazoxane inhibits the reaction [Idarubicin results in increased expression of PPP1R15A mRNA] (PMID 28973540)
- Dexrazoxane inhibits the reaction [Idarubicin results in increased expression of PPP1R15A protein] (PMID 28973540)
- Dexrazoxane inhibits the reaction [Idarubicin results in decreased expression of PTTG1 protein] (PMID 28973540)
- Dexrazoxane inhibits the reaction [Idarubicin results in decreased expression of RAD17 mRNA] (PMID 28973540)
- [Dexrazoxane co-treated with Idarubicin] results in increased expression of RAD51 mRNA (PMID 28973540)
- Dexrazoxane inhibits the reaction [Idarubicin results in decreased expression of RAD9A mRNA] (PMID 28973540)
- [Doxorubicin co-treated with Dexrazoxane] results in decreased expression of ROPN1 mRNA (PMID 26873546)
- [Doxorubicin co-treated with Dexrazoxane] results in increased expression of SLC25A26 mRNA (PMID 26873546)
- [Doxorubicin co-treated with Dexrazoxane] results in increased expression of SLC25A3 mRNA (PMID 26873546)
- [Doxorubicin co-treated with Dexrazoxane] results in increased expression of SLC25A34 mRNA (PMID 26873546)
- [Doxorubicin co-treated with Dexrazoxane] results in increased expression of SLC25A42 mRNA (PMID 26873546)
- [Doxorubicin co-treated with Dexrazoxane] results in increased expression of SLC25A47 mRNA (PMID 26873546)
- [Doxorubicin co-treated with Dexrazoxane] results in decreased expression of SLC25A5 mRNA (PMID 26873546)
- Dexrazoxane inhibits the reaction [Cyclophosphamide results in decreased expression of SLC40A1 protein] (PMID 37690746)
- Dexrazoxane inhibits the reaction [Cyclophosphamide results in decreased expression of SLC7A11 protein] (PMID 37690746)
- [Doxorubicin co-treated with Dexrazoxane] results in decreased expression of SPATA19 mRNA (PMID 26873546)
- [Doxorubicin co-treated with Dexrazoxane] results in decreased expression of STAR mRNA (PMID 26873546)
- [Doxorubicin co-treated with Dexrazoxane] results in increased expression of SUCLA2 mRNA (PMID 26873546)
- Dexrazoxane inhibits the reaction [Idarubicin results in decreased expression of TERF1 mRNA] (PMID 28973540)
- [Dexrazoxane co-treated with Doxorubicin] results in increased expression of TNNI3 protein (PMID 30517846)
- Dexrazoxane inhibits the reaction [Doxorubicin results in increased secretion of TNNT2 protein] (PMID 26873546)
- Dexrazoxane inhibits the reaction [Idarubicin results in decreased expression of TOPBP1 mRNA] (PMID 28973540)
- Dexrazoxane inhibits the reaction [Idarubicin results in increased expression of TRP53 mRNA] (PMID 28973540)
- [Doxorubicin co-treated with Dexrazoxane] results in decreased expression of TSPO mRNA (PMID 26873546)
- Dexrazoxane inhibits the reaction [Idarubicin results in decreased expression of UNG mRNA] (PMID 28973540)
- [Doxorubicin co-treated with Dexrazoxane] results in increased expression of UQCR10 mRNA (PMID 26873546)
- [Doxorubicin co-treated with Dexrazoxane] results in increased expression of UQCRFS1 mRNA (PMID 26873546)
- [Doxorubicin co-treated with Dexrazoxane] results in increased expression of UQCRQ mRNA (PMID 26873546)
- [Dexrazoxane co-treated with Doxorubicin] results in increased expression of VWF protein (PMID 30517846)
- Dexrazoxane inhibits the reaction [Doxorubicin results in increased expression of VWF protein] (PMID 30517846)
- [Dexrazoxane co-treated with Idarubicin] results in increased expression of XPC mRNA (PMID 28973540)
- Dexrazoxane inhibits the reaction [Idarubicin results in decreased expression of XRCC1 mRNA] (PMID 28973540)
- Dexrazoxane inhibits the reaction [Idarubicin results in decreased expression of XRCC1 protein] (PMID 28973540)
- [Dexrazoxane co-treated with Idarubicin] results in increased expression of XRCC6 mRNA (PMID 28973540)
- [Doxorubicin co-treated with Dexrazoxane] results in increased expression of YARS2 mRNA (PMID 26873546)

Effects on cell and tissue processes:
- [Dexrazoxane co-treated with Doxorubicin] results in increased cell population proliferation, in Bone Marrow, Erythroid Cells (PMID 30517846)
- Dexrazoxane results in increased cellular response to DNA damage stimulus, in Bone Marrow (PMID 28973540)
- Dexrazoxane inhibits the reaction [Cyclophosphamide results in increased detection of oxidative stress], in Urinary Bladder (PMID 37690746)
- Dexrazoxane inhibits the reaction [[Cyclophosphamide results in increased detection of oxidative stress] which results in increased protein oxidation], in Urinary Bladder (PMID 37690746)
- Dexrazoxane inhibits the reaction [Cyclophosphamide results in increased leukocyte migration involved in inflammatory response], in Urinary Bladder (PMID 37690746)
- Dexrazoxane inhibits the reaction [[Cyclophosphamide results in increased lipid oxidation] which results in increased abundance of Acrolein], in Urinary Bladder (PMID 37690746)
- Dexrazoxane inhibits the reaction [[Cyclophosphamide results in increased lipid oxidation] which results in increased abundance of Malondialdehyde], in Urinary Bladder (PMID 37690746)
- Dexrazoxane inhibits the reaction [carfilzomib results in increased negative regulation of hemoglobin biosynthetic process], in Plasma (PMID 26899300)
- Dexrazoxane inhibits the reaction [Idarubicin results in increased positive regulation of apoptotic process], in Bone Marrow (PMID 28973540)
- Dexrazoxane inhibits the reaction [carfilzomib results in increased positive regulation of reactive oxygen species biosynthetic process], in Plasma (PMID 26899300)
- Dexrazoxane inhibits the reaction [Idarubicin results in increased positive regulation of reactive oxygen species biosynthetic process], in Bone Marrow (PMID 28973540)
